MNXR113051: UDP-D-glucuronate:soyasapogenol 3-O-D-glucuronosyltransferase

Reaction: UDP (MNXM1102128) + H(+) (MNXM1) + soyasapogenol B 3-O-beta-D-glucuronate (MNXM2728) = UDP-alpha-D-glucuronate (MNXM1104890) + soyasapogenol B (MNXM731989)
Mass and charge balanced.
Compounds:
- UDP (MNXM1102128; chebi:58223), C9H11N2O12P2, charge -3, SMILES O=C1C=CN([C@@H]2O[C@H](COP(=O)([O-])OP(=O)([O-])[O-])[C@@H](O)[C@H]2O)C(=O)N1
- H(+) (MNXM1; mnx:PROTON), H, charge 1, SMILES [H+]
- soyasapogenol B 3-O-beta-D-glucuronate (MNXM2728; chebi:62441), C36H57O9, charge -1, SMILES CC1(C)C[C@@H](O)[C@]2(C)CC[C@]3(C)C(=CC[C@@H]4[C@@]5(C)CC[C@H](O[C@@H]6O[C@H](C(=O)[O-])[C@@H](O)[C@H](O)[C@H]6O)[C@](C)(CO)[C@@H]5CC[C@]43C)[C@@H]2C1
- UDP-alpha-D-glucuronate (MNXM1104890; chebi:58052), C15H19N2O18P2, charge -3, SMILES O=C1C=CN([C@@H]2O[C@H](COP(=O)([O-])OP(=O)([O-])O[C@H]3O[C@H](C(=O)[O-])[C@@H](O)[C@H](O)[C@H]3O)[C@@H](O)[C@H]2O)C(=O)N1
- soyasapogenol B (MNXM731989; chebi:9209), C30H50O3, charge 0, SMILES CC1(C)C[C@@H](O)[C@]2(C)CC[C@]3(C)C(=CC[C@@H]4[C@@]5(C)CC[C@H](O)[C@](C)(CO)[C@@H]5CC[C@]43C)[C@@H]2C1
EC numbers: 2.4.1.262 (soyasapogenol glucuronosyltransferase)

The same reaction in each source database:
- KEGG R09636 (UDP-D-glucuronate:soyasapogenol 3-O-D-glucuronosyltransferase): UDP-glucuronate + Soyasapogenol B <=> UDP + Soyasapogenol B 3-O-D-glucuronide
- MetaCyc RXN-8086 (soyasapogenol B glucuronosyltransferase): UDP-alpha-D-glucuronate + soyasapogenol B => H+ + UDP + soyasapogenol B-3-O-beta-glucuronide
- Rhea 31475: soyasapogenol B + UDP-alpha-D-glucuronate = soyasapogenol B 3-O-beta-D-glucuronate + UDP + H(+)
- ModelSEED rxn16480 (UDP-D-glucuronate:soyasapogenol 3-O-D-glucuronosyltransferase; R09636): UDPglucuronate + Soyasapogenol B = UDP + Soyasapogenol B 3-O-D-glucuronide
- ModelSEED rxn24603 (soyasapogenol glucuronosyltransferase; RXN-8086.c; UDP-D-glucuronate:soyasapogenol 3-O-D-glucuronosyltransferase; UGASGT; soyasapogenol B glucuronosyltransferase): UDPglucuronate + Soyasapogenol B = UDP + soyasapogenol B-3-O-beta-glucuronide
